APOC2 (Homo sapiens): relations recorded in Comparative Toxicogenomics Database
Gene-to-gene relations here were derived automatically, often by joining two papers through a shared chemical. They need not mean that one gene acts on the other.

APOC2 has its state changed by ATOX1 [PMID 23896426, 32278528]; ATP7A [PMID 11350187, 14985339, 15467011, 15923132, 21336677, 23345593 and 5 more]; ATP7B [PMID 16549536, 23896426, 24368744, 24522273, 32278528]; CLDN3 [PMID 23053666, 23896426]; CLDN4 [PMID 23053666, 23896426]; MTHFR [PMID 23896426, 24583748]; SCO1 [PMID 21563821, 23896426]; SCO2 [PMID 21563821, 23345593, 23896426]; SELENBP1 [PMID 23720494, 23896426]; SLC31A1 [PMID 23896426, 25594011, 32278528]; SLC31A2 [PMID 23896426, 24522273]; SLC8A1 [PMID 10329968, 23896426]; SMIM1 [PMID 23720494, 23896426].
APOC2 is affected by (-)-ephedrine [PMID 16324916]; 1-naphthyl isothiocyanate [PMID 27344345]; 2,3,7,8-tetrachlorodibenzodioxine [PMID 20106945]; Copper; amphotericin B [PMID 28534445]; benzo[a]pyrene [PMID 27901495]; bisphenol A [PMID 30903817]; cadmium atom [PMID 35301059]; caffeine [PMID 16324916]; copper(II) sulfate [PMID 19549813]; cyclosporin A [PMID 25562108, 27344345]; nickel atom; obeticholic acid [PMID 27939613]; pioglitazone [PMID 16324916]; quercetin [PMID 21632981]; succimer [PMID 26378955]; tris(2-butoxyethyl) phosphate [PMID 29024780]; valproic acid [PMID 29501571].